A lipid-related gene of Saccharomyces cerevisiae S288c (LIPID MAPS Proteome Database).

EC Number: 2.4.1.109 ;
KEGG pathways: Other types of O-glycan biosynthesis
GO function: dolichyl-phosphate-mannose-protein mannosyltransferase activity (ISA)
GO process: protein O-linked glycosylation (ISA); protein O-linked mannosylation (IGI)
GO component: dolichyl-phosphate-mannose-protein mannosyltransferase Pmt1p-Pmt3p dimer complex (IDA); dolichyl-phosphate-mannose-protein mannosyltransferase Pmt5p-Pmt3p dimer complex (IDA); integral component of membrane (IEA)
Domains: Glycosyl transferase, family 39; Glycosyltransferase 39 like; MIR_motif

The entry described above is PMT3, dolichyl-phosphate-mannose-protein mannosyltransferase PMT3 (Saccharomyces cerevisiae S288c).